Caption: A holobiont-level regulation of ethylene signaling and plant stress response. Ethylene pathway in plants (green area). ACC (1-aminocyclopropane-1-carboxylic acid) is synthesized from SAM (S-adenosylmethionine) by the action of ACC synthase enzyme (ACS). ACC is then converted to ethylene by the enzyme ACC oxidase (ACO), triggering different ethylene response factors (ERFs). Plant-associated microorganisms can alter virtually all steps of ethylene signaling. Some species can increase ethylene levels by producing ACC oxidase (microbial ethylene-forming enzyme), by inducing ACC synthase in plant or by affecting other plant hormones indirectly. They can also modulate ethylene response by producing plant hormones that interact with ethylene signaling. Other microorganisms can also decrease ethylene production by cleaving its precursor ACC. White boxes show ethylene biosynthetic enzymes, green boxes show plant hormones and signals, and blue boxes show the molecules involved in the ethylene pathway. ABA abscisic acid, GA gibberellic acid, SA salicylic acid
Paper: Microbial modulation of plant ethylene signaling: ecological and evolutionary consequences. Mohammadhossein Ravanbakhsh, et al. Microbiome. 2018;6:52. PMC5863443, F2
Pathway figure: Holobiont-level regulation of ethylene signaling and plant stress response
